Reaction: 1,2-Diacyl-sn-glycerol(16:0/14:0) + phosphate = 1-hexadecanoyl-2-tetradecanoyl-sn-glycerol-3-phosphate + H2O
Not balanced or not checked.

The same reaction in each source database:
- BiGG: Phosphate + 1,2-Diacyl-sn-glycerol(16:0/14:0) = H2O H2O + 1-hexadecanoyl-2-tetradecanoyl-sn-glycerol-3-phosphate

Names: Phosphatidate phosphatase (16:0/14:0)

Source identifiers: BiGG PAPA_PALM_MYRS_c
MetaNetX MNXR160295
